# Estra-1,3,5(10)-triene-3,16alpha-diol dipropionate
KEGG compound C15350

Properties:
Formula: C24H32O4
Exact mass: 384.2301
Mol weight: 384.5085

Cross-references:
PubChem: 17396347
ChEBI: 79852
NIKKAJI: J2.793.958I
